# Coriamyrtin
KEGG compound C09379

Properties
  Formula: C15H18O5
  Exact mass: 278.1154
  Mol weight: 278.30

Classification
  Phytochemical compounds > Terpenoids > Sesquiterpenoids (C15) > Tutinolide
  Natural toxins > Phytotoxins > Terpenoids > Sesquiterpenoids

Cross-references
  CAS: 2571-86-0
  PubChem: 11570
  ChEBI: 3882
  KNApSAcK: C00003238
  NIKKAJI: J9.947C
